dehydroabietylamine
Homo sapiens, Comparative Toxicogenomics Database, MeSH C000600819

Dehydroabietylamine affects the activity of protein:
- SLC25A31, SLC25A4, SLC25A6 (PMID 26746582)

Dehydroabietylamine results in increased activity of protein:
- SLC25A5 (PMID 26746582)
